MNXR119141: protein-N(pi)-phosphohistidine--L-sorbose phosphotransferase

Reaction: D-sorbose 1-phosphate (MNXM1368259) [side 1] + an [HPr]-L-histidine (MNXM162244) [side 1] = an [HPr protein]-Npi-phospho-L-histidine (MNXM162243) [side 1] + keto-L-sorbose (MNXM59041) [side 2]
Mass and charge balanced. Transport between compartments.
Compounds:
- D-sorbose 1-phosphate (MNXM1368259; metacycM:D-sorbose-1-phosphate), C6H11O9P, charge -2, SMILES O=C(COP(=O)([O-])[O-])C(O)C(O)C(O)CO
- an [HPr]-L-histidine (MNXM162244; metacycM:Hpr-Histidine), C6H7N3O*2, charge 0, SMILES [*]N[C@@H](CC1=CNC=N1)C([*])=O
- an [HPr protein]-Npi-phospho-L-histidine (MNXM162243; metacycM:Hpr-pi-phospho-L-histidines), C6H6N3O4P*2, charge -2, SMILES [*]N[C@@H](CC1=CN=CN1P(=O)([O-])[O-])C([*])=O
- keto-L-sorbose (MNXM59041; chebi:13172), C6H12O6, charge 0, SMILES O=C(CO)[C@@H](O)[C@H](O)[C@@H](O)CO
EC numbers: 2.7.1.206 (protein-N(pi)-phosphohistidine--L-sorbose phosphotransferase)

The same reaction in each source database:
- MetaCyc RXN-15094: an [HPr protein]-Npi-phospho-L-histidine [inside] + L-sorbose [outside] => L-sorbose 1-phosphate [inside] + an [HPr]-L-histidine [inside]
